pinitol biosynthesis I

Organisms with evidence: Mesembryanthemum crystallinum
Source: MetaCyc

Reactions in order:
1. S-adenosyl-L-methionine + myo-inositol => H+ + S-adenosyl-L-homocysteine + D-ononitol (EC 2.1.1.129; 2.1.1.129-RXN)
   enzyme: myo-inositol 4-O-methyltransferase [Mesembryanthemum crystallinum], encoded by imt1 (P45986)
2. D-ononitol + NAD+ => 4-O-methyl-D-myo-inosose + NADH + H+ (EC 1.1.1.-; RXN-20892)
   enzyme: D-ononitol dehydrogenase [Medicago truncatula], encoded by OEPA (G7J0Q8)
3. 4-O-methyl-D-myo-inosose + NADPH + H+ => D-pinitol + NADP+ (EC 1.1.1.-; RXN-12208)
   enzyme: D-pinitol dehydrogenase, gene not recorded
   enzyme: D-pinitol dehydrogenase [Medicago truncatula], encoded by OEPB

Genes (3): imt1, OEPA, OEPB

Identifier: PWY-6738
Pathway class: Pinitol Biosynthesis
Expected taxonomic range: Viridiplantae
Expected taxonomic range: Viridiplantae
References: PMID 1600940

Summary:
Pinitol is a methylated cyclic sugar alcohol (cyclitol). It has been found in bacteria, fungi, algae and plants. It plays an important role in osmoregulation and osmoprotection. In the salt-tolerant plant M. crystallinum (common ice plant), pinitol can accumulate up to 70% of total soluble carbohydrate, or 10% of plant dry weight under water stress conditions. In salt-tolerant plants pinitol was found located in the cytosol and chloroplast. In angiosperms, pinitol biosynthesis proceeds via ononitol (1D-4-O-methyl myo-inositol) [PMID 1600940], whereas in gymnosperms, it proceeds via sequoyitol (1D-5-O-methyl myo-inositol) [Dittrich72].

Epimerization of ononitol to pinitol is likely to proceed via a keto intermediate, similar to the case of epimerization of sequoyitol in pinitol biosynthesis II.
